Reaction: naphthalene,NADH:oxygen oxidoreductase (1,2-hydroxylating)
KEGG reaction R06937

## Equation
2-Methylnaphthalene + Oxygen + NADH + H+ <=> cis-1,2-Dihydroxy-1,2-dihydro-7-methylnaphthalene + NAD+

## Compounds
- NAD+ (C00003, C21H28N7O14P2)
- NADH (C00004, C21H29N7O14P2)
- Oxygen (C00007, O2)
- H+ (C00080, H)
- 2-Methylnaphthalene (C14098, C11H10)
- cis-1,2-Dihydroxy-1,2-dihydro-7-methylnaphthalene (C14102, C11H12O2)

## Substrate-product pairs
- NAD+ / NADH (RC00001)
- 2-Methylnaphthalene / cis-1,2-Dihydroxy-1,2-dihydro-7-methylnaphthalene (RC00091)

## Pathways
- Naphthalene degradation (map00626)
- Microbial metabolism in diverse environments (map01120)

## Enzymes
- naphthalene 1,2-dioxygenase (EC 1.14.12.12)

## Orthologs
- naphthalene 1,2-dioxygenase ferredoxin component (nahAb, nagAb, K14578)
- naphthalene 1,2-dioxygenase subunit alpha (nahAc, ndoB, K14579)
- naphthalene 1,2-dioxygenase subunit beta (nahAd, ndoC, K14580)
- naphthalene 1,2-dioxygenase ferredoxin reductase component (nahAa, nagAa, K14581)
